Type: protein
Organism: Homo sapiens

Curated causal relations that act on it:
1. CAMK2A (Calcium/calmodulin-dependent protein kinase type II subunit alpha) up-regulates the activity of [this protein] by phosphorylation at Ser272 (CSLERQLsLEQEVQQ).
  Evidence (PMID 18978352; Homo sapiens, HeLa cell): Phosphorylation of serine 271 on 5-lipoxygenase and its role in nuclear export We report here that 5-LO is constitutively phosphorylated on Ser-271 in transfected NIH 3T3 cells. This residue is nested in a classical nuclear export sequence, and phosphorylated Ser-271 5-LO was exclusively found in the nucleus by immunofluorescence and by fractionation techniques Nuclear export of 5-LO can also be induced by KN-93, an inhibitor of Ca2+/calmodulin-dependent kinase II, and the effects of SB 203,580 plus KN-93 are additive. Finally, HeLa cells, which lack nuclear 5-LO, also lack constitutive phosphorylation of Ser-271. Taken together, these results indicate that the phosphorylation of Ser-271 serves to inhibit the nuclear export of 5-LO.
2. ERK1/2 (protein family: MAPK3, MAPK1) up-regulates the activity of [this protein] by phosphorylation at Ser664 (QLPYYYLsPDRIPNS), Ser272 (CSLERQLsLEQEVQQ).
  Evidence (PMID 12670876; Homo sapiens, HeLa cell): Intriguingly, a significant difference in the potency of nonredox-type inhibitors (but not of BWA4C) was determined between wild-type 5-LO and the mutant S271A/S663A-5-LO (lacking phosphorylation sites for ERK1/2 and MAPKAPK-2) in HeLa cells. Collectively, our data suggest that compared with Ca2+-mediated 5-LO product formation, enzyme activation involving 5-LO phosphorylation events specifically and strongly alters the susceptibility of 5-LO toward nonredox-type inhibitors in intact cells.
3. Gbeta (protein family: GNB5, GNB3, GNB1, GNB2, GNB4) up-regulates the activity of [this protein] by phosphorylation.
  Evidence (PMID 12670876; Homo sapiens, HeLa cell; inferred from 70% family members): Intriguingly, a significant difference in the potency of nonredox-type inhibitors (but not of BWA4C) was determined between wild-type 5-LO and the mutant S271A/S663A-5-LO (lacking phosphorylation sites for ERK1/2 and MAPKAPK-2) in HeLa cells. Collectively, our data suggest that compared with Ca2+-mediated 5-LO product formation, enzyme activation involving 5-LO phosphorylation events specifically and strongly alters the susceptibility of 5-LO toward nonredox-type inhibitors in intact cells.
4. MAPK1 (Mitogen-activated protein kinase 1) up-regulates the activity of [this protein] by phosphorylation at Ser664 (QLPYYYLsPDRIPNS), Ser272 (CSLERQLsLEQEVQQ).
  Evidence (PMID 12670876; Homo sapiens, HeLa cell): Intriguingly, a significant difference in the potency of nonredox-type inhibitors (but not of BWA4C) was determined between wild-type 5-LO and the mutant S271A/S663A-5-LO (lacking phosphorylation sites for ERK1/2 and MAPKAPK-2) in HeLa cells. Collectively, our data suggest that compared with Ca2+-mediated 5-LO product formation, enzyme activation involving 5-LO phosphorylation events specifically and strongly alters the susceptibility of 5-LO toward nonredox-type inhibitors in intact cells.
5. MAPK3 (Mitogen-activated protein kinase 3) up-regulates the activity of [this protein] by phosphorylation at Ser664 (QLPYYYLsPDRIPNS), Ser272 (CSLERQLsLEQEVQQ).
  Evidence (PMID 12670876; Homo sapiens, HeLa cell): Intriguingly, a significant difference in the potency of nonredox-type inhibitors (but not of BWA4C) was determined between wild-type 5-LO and the mutant S271A/S663A-5-LO (lacking phosphorylation sites for ERK1/2 and MAPKAPK-2) in HeLa cells. Collectively, our data suggest that compared with Ca2+-mediated 5-LO product formation, enzyme activation involving 5-LO phosphorylation events specifically and strongly alters the susceptibility of 5-LO toward nonredox-type inhibitors in intact cells.
6. MAPKAPK2 (MAP kinase-activated protein kinase 2) up-regulates the activity of [this protein] by phosphorylation at Ser272 (CSLERQLsLEQEVQQ).
  Evidence (PMID 11844797; in vitro): Arachidonic acid promotes phosphorylation of 5-lipoxygenase at Ser-271 by MAPK-activated protein kinase 2 (MK2). when stimulated with only exogenous arachidonic acid, activity for the S271A mutant was significantly lower as compared with wild type 5-LO.
7. SP1 (Transcription factor Sp1) increases the expression of [this protein] by transcriptional regulation (indirect).
  Evidence (PMID 19781662; Homo sapiens): The 5-LO promoter possesses a unique GC-rich region which contains consensus sequences for the transcription factors Sp1 and Egr-1 (GC-boxes) which are important for basal transcriptional activity
8. zileuton (chemical) down-regulates the activity of [this protein] by chemical inhibition.
  Evidence (PMID 1848634; Rattus norvegicus): 5-lipoxygenase inhibitory activity of zileuton.
9. PRKACA (cAMP-dependent protein kinase catalytic subunit alpha) down-regulates the activity of [this protein] by phosphorylation at Ser524 (GMRGRKSsGFPKSVK).
  Evidence (PMID 15280375; in vitro): These results indicate that PKA phosphorylates 5-LO on Ser-523, which inhibits the catalytic activity of 5-LO and reduces cellular LT generation.
10. MBD1 (Methyl-CpG-binding domain protein 1) represses the expression of [this protein] by transcriptional regulation (indirect).
  Evidence (PMID 19781662; Homo sapiens, U-937 cell): Human 5-lipoxygenase (5-LO) is the key enzyme in the formation of inflammatory leukotrienes. 5-LO gene expression is mainly restricted to B cells and cells of myeloid origin. It is known that basal 5-lipoxygenase promoter activity is regulated by DNA methylation. Using ChIP assays, we found that the methyl-DNA binding proteins MBD1, MBD2 and MeCP2 bind to the methylated 5-LO core promoter in U937 cells. Knock down of each of the MBDs upregulates 5-LO mRNA expression in U937 cells indicating that these proteins are involved in silencing of the 5-LO gene.
11. MBD2 (Methyl-CpG-binding domain protein 2) represses the expression of [this protein] by transcriptional regulation (indirect).
  Evidence (PMID 19781662; Homo sapiens, U-937 cell): Human 5-lipoxygenase (5-LO) is the key enzyme in the formation of inflammatory leukotrienes. 5-LO gene expression is mainly restricted to B cells and cells of myeloid origin. It is known that basal 5-lipoxygenase promoter activity is regulated by DNA methylation. Using ChIP assays, we found that the methyl-DNA binding proteins MBD1, MBD2 and MeCP2 bind to the methylated 5-LO core promoter in U937 cells. Knock down of each of the MBDs upregulates 5-LO mRNA expression in U937 cells indicating that these proteins are involved in silencing of the 5-LO gene.
12. MECP2 (Methyl-CpG-binding protein 2) represses the expression of [this protein] by transcriptional regulation (indirect).
  Evidence (PMID 19781662; Homo sapiens, U-937 cell): Human 5-lipoxygenase (5-LO) is the key enzyme in the formation of inflammatory leukotrienes. 5-LO gene expression is mainly restricted to B cells and cells of myeloid origin. It is known that basal 5-lipoxygenase promoter activity is regulated by DNA methylation. Using ChIP assays, we found that the methyl-DNA binding proteins MBD1, MBD2 and MeCP2 bind to the methylated 5-LO core promoter in U937 cells. Knock down of each of the MBDs upregulates 5-LO mRNA expression in U937 cells indicating that these proteins are involved in silencing of the 5-LO gene.

Regulated entity: ALOX5
Identifier: P09917
Protein name: Polyunsaturated fatty acid 5-lipoxygenase